Pathway figure: Informed by Cancer Stem Cells of Solid Tumors: Advances in Treatments Targeting Tumor-Promoting Factors and Pathways
Paper: Informed by Cancer Stem Cells of Solid Tumors: Advances in Treatments Targeting Tumor-Promoting Factors and Pathways. Maya R. MacLean, et al. Int J Mol Sci. 2024 Apr;25(7):4102. PMC11012648, F3
Candidate Homo sapiens genes, from OCR of the figure and alias matching: PORCN, ZNRF3, RNF43, APC, CTNNB1

Caption: Therapeutic targets of the Wnt/β-catenin signaling pathway. Wnt ligands are activated by porcupine-mediated lipid modification and bind to Frizzled receptors and LRP co-receptors. R-spondin binding to Lgr receptors enhances Wnt signaling by sequestering ZNRF3 and RNF43 to stabilize the Wnt/Fzd interaction. Activation of the Fzd/LRP receptor complex leads to the recruitment and activation of Disheveled. In turn, Disheveled inhibits the β-catenin destruction complex. β-catenin translocates to the nucleus, where it displaces TBL1-containing corepressor complexes from TCF/LEF transcription factors to allow the transcription of target genes. CBP is recruited to the promoter regions of Wnt target genes. PORCN: Porcupine, Wnt: wingless-related integration site, LRP: low-density lipoprotein receptor-related protein, ZNRF3: zinc and ring finger 3, RNF43: ring finger protein 43, Lgr: leucine-rich repeat-containing G protein-coupled receptor, RSPO: R-spondin, GSK-3β: glycogen synthase kinase-3β, Axin: axis inhibition protein, APC: adenomatous polyposis coli, CK1α: casein kinase 1 α, TBL1: transducin beta-like 1, TCF/LEF: T-cell factor/lymphoid enhancer factor, CBP: CREB-binding protein.
